GMP biosynthesis via salvage pathway in Salmonella gallinarum (strain 287/91 / NCTC 13346)

Class: Purine metabolism

Sub-pathway: GMP from guanine
Step 1 of 1: Xanthine-guanine phosphoribosyltransferase, gene gpt (SG0328), UniProt B5R5R4, EC 2.4.2.-, 2.4.2.22
  guanine + 5-phospho-alpha-D-ribose 1-diphosphate => GMP + diphosphate [RHEA:25424]
  xanthine + 5-phospho-alpha-D-ribose 1-diphosphate => XMP + diphosphate [RHEA:10800]
  hypoxanthine + 5-phospho-alpha-D-ribose 1-diphosphate => IMP + diphosphate [RHEA:17973]
  Cofactors: Mg(2+)
  Location: Cell inner membrane; Peripheral membrane protein
  Evidence for the pathway: by sequence model
